SynGO synapse annotation of Slc6a8
Organism: Rattus norvegicus
Type: Gene Ontology causal activity model
Rationale: The creatine transporter is a plasma membrane protein localized to the soma and neuronal processes of cultured rat hippocampal neurons (Fig. 3,4). Colabelling with MAP2 reveals a dendritic localization (Fig.3) and CRT co-localizes with the NR1 subunit of NMDA receptors (Fig.4) indicating a postsynaptic localization. CRT antibody was produced in rabbits and affinity-purified as described previously (Mak et al. 2009 - reference 2): "Briefly, antibodies were prepared by immunising rabbits with a C-terminal fragment of the bovine CRT, expressed as a fusion protein with glutathione-S-transferase (GST) from the parasitic helminth, Schistosoma japonicum. GST-reactive antibodies were removed on a column containing immobilised GST. Antibodies, specific for the C-terminal 21 amino acids of the CRT were affinity-purified on a column containing immobilised GST fusion protein (GST-CC2) and stored (0.5 mg/mL) in phosphate buffer (-80 °C). The affinity-purified CRT antibodies recognise a ~70 kDa glycoprotein in membranes from human embryonic kidney (HEK) 293 cells, transiently or stably expressing the CRT and also showed strong staining of the plasma membrane of these cells by immunofluorescence microscopy." No KO control.. Experimental description: Briefly, E18 embryos from time-mated Wistar rats were removed from the uterus...

Annotated activities:
1. activity of Slc6a8 [PMID 20731764]
   occurs in: postsynaptic membrane (part of glutamatergic synapse (part of hippocampal formation)) [PMID 20731764]

Gene products: Slc6a8